Glmn (MGI:MGI:2141180)
GO-CAM causal activity model. Organism: Mus musculus.

Annotated activities:
- Glmn has hepatocyte growth factor receptor binding [sequence orthology: GO_REF:0000008]
- Glmn acts causally upstream of or within neural tube closure [mutant phenotype: PMID 22405651]
- Glmn acts causally upstream of or within negative regulation of cell population proliferation [sequence orthology: GO_REF:0000008]
- Glmn acts causally upstream of or within cell surface receptor signaling pathway [sequence orthology: GO_REF:0000008]
- Glmn acts causally upstream of or within regulation of proteasomal ubiquitin-dependent protein catabolic process [sequence orthology: GO_REF:0000008]
- Glmn acts causally upstream of or within positive regulation of interleukin-2 production [sequence orthology: GO_REF:0000008]
- Glmn acts causally upstream of or within circulatory system development (results in development of cardiovascular system) [mutant phenotype: PMID 22405651]
- Glmn has signaling receptor binding [sequence orthology: GO_REF:0000008]
- Glmn has ubiquitin protein ligase binding [sequence orthology: GO_REF:0000008]
- Glmn has ubiquitin-protein transferase inhibitor activity [sequence orthology: GO_REF:0000008]
Other statements:
- Glmn (part of Cul2-RING ubiquitin ligase complex) [sequence orthology: GO_REF:0000008]
- Glmn (part of Cul3-RING ubiquitin ligase complex) [sequence orthology: GO_REF:0000008]
- Glmn (part of Cul4A-RING E3 ubiquitin ligase complex) [sequence orthology: GO_REF:0000008]
- Glmn (part of cullin-RING ubiquitin ligase complex) [sequence orthology: GO_REF:0000008]